Reaction: sarcosine:oxygen oxidoreductase (deaminating)
KEGG reaction R05862

Equation:
Sarcosine + H2O + Oxygen <=> Glyoxylate + Methylamine + Hydrogen peroxide

Compounds:
- H2O (C00001, H2O)
- Oxygen (C00007, O2)
- Hydrogen peroxide (C00027, H2O2)
- Glyoxylate (C00048, C2H2O3)
- Sarcosine (C00213, C3H7NO2)
- Methylamine (C00218, CH5N)

Substrate-product pairs:
- Sarcosine / Methylamine (RC00807)
- Glyoxylate / Sarcosine (RC01483)
- Oxygen / Hydrogen peroxide (RC02755)

Enzymes:
- glycine oxidase (EC 1.4.3.19)

Cross-references:
- RHEA: 15168
